Relations of Homo sapiens VPS26C in Comparative Toxicogenomics Database, through Pathway Commons

VPS26C is affected by Bisphenol B [PMID 34186270]; Resveratrol [PMID 23557933]; aflatoxin B1 [PMID 27153756]; bisphenol A [PMID 28159858, 29275510, 33221593]; cyclosporin A [PMID 25562108]; fluoxetine [PMID 37386098]; ivermectin [PMID 32959892]; potassium dichromate [PMID 23718831]; sunitinib [PMID 31533062]; temozolomide [PMID 31758290]; valproic acid [PMID 29154799, 29501571].